Glycan: (Gal)2 (GalNAc)1 (GlcNAc)1 (LFuc)1 (Neu5Ac)2 (Ser/Thr)1
KEGG glycan G10899

Properties
- Mass: 1459.3 (Ser/Thr)
- Composition: (Gal)2 (GalNAc)1 (GlcNAc)1 (LFuc)1 (Neu5Ac)2 (Ser/Thr)1

Classification
- Glycan epitopes [br08111.html]

Cross-references
- CCSD
- GlyTouCan: G97345NY
- JCGGDB: JCGG-STR026693
